ModelSEED biochemistry: EC 1.1.4

7 reactions.

Vitamin K1 + Red-Thioredoxin <=> Phytonadiol + Ox-Thioredoxin
  unnamed reaction, rxn46123; EC 1.1.4.-; MetaCyc RXN-19672
H2O + Oxidized dithiothreitol + Vitamin K1 <=> Dithiothreitol + Vitamin K1 oxide
  2-methyl-3-phytyl-1,4-naphthoquinone:oxidized-dithiothreitol oxidoreductase, rxn02509; EC 1.1.4.1; KEGG R03511; MetaCyc 1.1.4.1-RXN; also called 2-Methyl-3-phytyl-1,4-naphthoquinone:oxidized-dithiothreitol; Phylloquinone epoxide reductase; Vitamin K1 epoxide reductase; vitamin-K-epoxide reductase (warfarin-sensitive)
H2O + Oxidized dithiothreitol + Vitamin K <=> Dithiothreitol + Vitamin K1 oxide
  Vitamin K:oxidized-dithiothreitol oxidoreductase, rxn06431; EC 1.1.4.1; KEGG R03645; not balanced as written (MI:C:20/H:39/R:-1)
Dithiothreitol + 2,3-Epoxymenaquinone <=> H2O + Oxidized dithiothreitol + mql7
  menaquinone:oxidized-dithiothreitol oxidoreductase, rxn16838; EC 1.1.4.1; KEGG R09992
Oxidized dithiothreitol + 3-Hydroxy-vitamin K <=> Dithiothreitol + Vitamin K1 oxide
  3-Hydroxy-2-methyl-3-phytyl-2,3-dihydronaphthoquinone:oxidized-dithiothreitol oxidoreductase, rxn02510; EC 1.1.4.2; KEGG R03512; MetaCyc 1.1.4.2-RXN; also called 3-Hydroxy-2-methyl-3-phytyl-2,3-dihydronaphthoquinone:oxidized-; Vitamin K 2,3-epoxide reductase; dithiothreitol oxidoreductase; vitamin-K-epoxide reductase (warfarin-insensitive)
Oxidized dithiothreitol + 2-Hydroxy-vitamin K <=> Dithiothreitol + Vitamin K1 oxide
  2-hydroxy-2-methyl-3-phytyl-2,3-dihydronaphthoquinone:oxidized-dithiothreitol oxidoreductase, rxn04063; EC 1.1.4.2, 1.17.4.5; KEGG R05830; MetaCyc RXN-19923; also called 2-hydroxy-2-methyl-3-phytyl-2,3-dihydronaphthoquinone:oxidized-; dithiothreitol oxidoreductase
Oxidized dithiothreitol + 3-Hydroxy-vitamin K <=> Dithiothreitol + Vitamin K1 oxide
  vitamin-K-epoxide reductase (warfarin-insensitive), rxn16900; EC 1.1.4.2; KEGG R03512; MetaCyc 1.1.4.2-RXN; also called 3-Hydroxy-2-methyl-3-phytyl-2,3-dihydronaphthoquinone:oxidized-; 3-Hydroxy-2-methyl-3-phytyl-2,3-dihydronaphthoquinone:oxidized-dithiothreitol oxidoreductase; 3-hydroxy-2-methyl-3-phytyl-2,3-dihydronaphthoquinone:oxidized-dithiothreitol oxidoreductase; Vitamin K 2,3-epoxide reductase; obsolete duplicate of rxn02510